DRAM2 (Homo sapiens): relations recorded in Comparative Toxicogenomics Database
Pathway Commons computed the links between genes from records about chemicals. Many just mean that two genes share a chemical or a treatment in the cited papers.

DRAM2 has its expression controlled by INS [PMID 28628672]; NOG [PMID 27188386].
DRAM2 is affected by 3-isobutyl-1-methyl-7H-xanthine [PMID 28628672]; 4,4'-sulfonyldiphenol [PMID 28628672]; Lactic Acid [PMID 30851411]; N-methyl-4-phenylpyridinium [PMID 24810058]; aflatoxin B1 [PMID 27153756]; aristolochic acid A [PMID 33212167]; atrazine [PMID 22378314]; cisplatin [PMID 30871063]; copper(II) sulfate [PMID 19549813]; cyclosporin A [PMID 20106945]; dexamethasone [PMID 28628672]; dicrotophos [PMID 28302478]; dorsomorphin [PMID 27188386]; indometacin [PMID 28628672]; methylmercury chloride [PMID 23179753, 27188386]; paracetamol [PMID 21420995, 33387578]; temozolomide [PMID 31758290]; valproic acid [PMID 15901671, 23179753, 23527032, 24383497, 24935251, 25192806 and 4 more].